Protein-S-methyl-L-cysteine (cpd27955) in ModelSEED biochemistry

formula C4H8NOR2S, charge 1; SMILES *[NH2+][C@@H](CSC)C(*)=O

Synonyms: S-methyl-L-cysteine residue; Trehalose-P-synthase-S-methyl-L-cysteine; a [protein]-S-methyl-L-cysteine; a [trehalose-6-phosphate synthase]-S-methyl-L-cysteine

MetaCyc Protein-S-methyl-L-cysteine, Trehalose-P-synthase-S-methyl-L-cysteine; ChEBI 82612

Formed in:
- DNA-6-O-Methyl-Guanines + PROT-CYS <=> DNA-Guanines + Protein-S-methyl-L-cysteine (rxn17426, EC 2.1.1.63)
- S-Adenosyl-L-methionine + L-Cysteine-Desulfurases <=> S-Adenosyl-homocysteine + H+ + Protein-S-methyl-L-cysteine (rxn42488, EC 2.1.1.318)
- PROT-CYS + CPD-19186 <=> Protein-S-methyl-L-cysteine + a-thymine-in-DNA (rxn43520, EC 2.1.1.63)
- PROT-CYS + a DNA containing Sp methyl phosphotriester <=> H+ + Dialkyl phosphate + Protein-S-methyl-L-cysteine (rxn47046, EC 2.1.1.M37)
- PROT-CYS + a DNA methyl phosphotriester <=> H+ + DNA-N + Protein-S-methyl-L-cysteine (rxn57979)